Paratyphoid fever
KEGG disease H00112
Category: Bacterial infectious disease

Paratyphoid fever is a systemic febrile illness endemic in developing countries where sanitation is lacking and access to clean water is reduced. The disease is similar to typhoid fever but gives a milder infection.

Pathogens
- Salmonella enterica serovar Paratyphi A
- Salmonella enterica serovar Paratyphi B
- Salmonella enterica serovar Paratyphi C

Classification
- Human diseases in ICD-11 classification > 01 Certain infectious or parasitic diseases > Gastroenteritis or colitis of infectious origin > Bacterial intestinal infections > 1A08  Paratyphoid fever
- Genome-based classification of infectious diseases > Bacterial infections > Infections caused by enterobacteria
- Infectious diseases by law in Japan [br08406.html]
- Specified pathogens by law in Japan [br08416.html]

Cross-references
- ICD-11: 1A08
- MeSH: D010284

References
- Mayer CA and Neilson AA. Typhoid and paratyphoid fever - prevention in travellers. Aust Fam Physician 39:847-51 (2010)
- Xavier G. Management of typhoid and paratyphoid fevers. Nurs Times 102:49-51 (2006)
- Crump JA and Mintz ED. Global trends in typhoid and paratyphoid Fever. Clin Infect Dis 50:241-6 (2010) doi:10.1086/649541
